MNXR196999: reaction in the MetaNetX namespace

Reaction: NADH + 4,5-dehydro-L-arginine + H(+) = L-arginine + NAD(+)
Mass and charge balanced.
Compounds:
- NADH (MNXM10; chebi:57945), C21H27N7O14P2, charge -2, SMILES NC(=O)C1=CN([C@@H]2O[C@H](COP(=O)([O-])OP(=O)([O-])OC[C@H]3O[C@@H](N4C=NC5=C4N=CN=C5N)[C@H](O)[C@@H]3O)[C@@H](O)[C@H]2O)C=CC1
- 4,5-dehydro-L-arginine (MNXM1368579; metacycM:CPD-18935), C6H13N4O2, charge 1, SMILES NC(=[NH2+])N/C=C/C[C@H]([NH3+])C(=O)[O-]
- H(+) (MNXM1; mnx:PROTON), H, charge 1, SMILES [H+]
- L-arginine (MNXM739527; chebi:32682), C6H15N4O2, charge 1, SMILES NC(=[NH2+])NCCC[C@H]([NH3+])C(=O)[O-]
- NAD(+) (MNXM8; chebi:57540), C21H26N7O14P2, charge -1, SMILES NC(=O)C1=CC=C[N+]([C@@H]2O[C@H](COP(=O)([O-])OP(=O)([O-])OC[C@H]3O[C@@H](N4C=NC5=C4N=CN=C5N)[C@H](O)[C@@H]3O)[C@@H](O)[C@H]2O)=C1
EC numbers: 1.3.1

The same reaction in each source database:
- MetaCyc RXN-17535: L-arginine + NAD+ => 4,5-dehydro-L-arginine + NADH + H+
